oxalomalate lyase
EC 4.1.3.13
Class: Lyases > Carbon-carbon lyases > Oxo-acid-lyases
Systematic name: 3-oxalomalate glyoxylate-lyase (oxaloacetate-forming)
Also called: 3-oxalomalate glyoxylate-lyase

Reaction:
  3-oxalomalate = oxaloacetate + glyoxylate

Reactions in KEGG:
  3-Oxalomalate <=> Oxaloacetate + Glyoxylate (R00477)

Substrates:
  3-oxalomalate

Products:
  oxaloacetate; glyoxylate

Pathways:
  Glyoxylate and dicarboxylate metabolism (map00630)

History:
  EC 4.1.3.13 created 1972

References:
  Sekizawa Y et al. Glutamate biosynthesis in an organism lacking a Krebs tricarboxylic acid cycle. V. Isolation of alpha-hydroxy-gamma-ketoglutarate (HKG) in Acetobacter suboxydans. Biochemistry 5:2392-8 (1966) PMID:6005666
